MNXR121065: reaction in the MetaNetX namespace

Reaction: L-methionine residue [side 1] + H2O [side 1] = L-methionine (S)-S-oxide residue [side 1] + 2 e(-) [side 2]
Not balanced or not checked. Transport between compartments.

The same reaction in each source database:
- MetaCyc RXN-17651: a protein-L-methionine-(S)-S-oxide [outside] + 2 E- [inside] + 2 H+ [outside] => a [protein]-L-methionine [outside] + H2O [outside]
